Hydroxycinnamoyl-CoA (cpd12862) in ModelSEED biochemistry

formula C30H40N7O18P3S, charge -4, mass 0.0; SMILES CC(C)(COP(=O)([O-])OP(=O)([O-])OC[C@H]1O[C@@H](n2cnc3c(N)ncnc32)[C@H](O)[C@@H]1OP(=O)([O-])[O-])[C@@H](O)C(=O)NCCC(=O)NCCSC(=O)C[C@H](O)c1ccccc1; InChIKey AAZZVFONLHYNDZ-UGDQNKSBSA-J

Synonyms: (S)-3-hydroxy-3-phenylpropanoyl-CoA; (S)-3-hydroxy-3-phenylpropionyl-CoA; (S)-3-hydroxy-3-phenylpropionyl-coenzyme A; (S)-beta-hydroxyphenyl-propionyl-CoA; 3-hydroxy-3-phenylpropanoyl-CoA; 3-hydroxy-3-phenylpropionyl-CoA; 3-hydroxy-3-phenylpropionyl-coenzyme A; beta-hydroxyphenyl-propionyl-CoA

KEGG C06362; MetaCyc CPD-513

Formed in:
- H2O + Cinnamoyl-CoAs <=> Hydroxycinnamoyl-CoA (rxn20690)
- H2O + Cinnamoyl-CoA <=> Hydroxycinnamoyl-CoA (rxn20691)
Consumed in:
- Anthocyanidin-3,5-diglucoside + Hydroxycinnamoyl-CoA <=> CoA + Anthocyanidin 3-glucoside-5-hydroxycinnamoylglucoside (rxn06868, EC 2.3.1.153)
- NAD + Hydroxycinnamoyl-CoA <=> NADH + H+ + Benzoyl acetyl-CoA (rxn20692)
- Hydroxycinnamoyl-CoA <=> Acetyl-CoA + Benzaldehyde (rxn21603)
- NADP + Hydroxycinnamoyl-CoA <=> NADPH + H+ + Benzoyl acetyl-CoA (rxn23758)